Participants:
- 1,2-di-(5Z,8Z,11Z,14Z)-eicosatetraenoyl-sn-glycero-3-phosphate [1,2-diarachidonoyl-sn-glycero-3-phosphate(2−)]: CHEBI:77126; formula C43H67O8P, charge -2; SMILES CCCCC/C=C\C/C=C\C/C=C\C/C=C\CCCC(=O)OC[C@H](COP(=O)([O-])[O-])OC(=O)CCC/C=C\C/C=C\C/C=C\C/C=C\CCCCC
- H2O [water]: CHEBI:15377; formula H2O, charge 0; SMILES O
- 1,2-di-(5Z,8Z,11Z,14Z)-eicosatetraenoyl-sn-glycerol [1,2-diarachidonoyl-sn-glycerol]: CHEBI:77125; formula C43H68O5, charge 0; SMILES CCCCC/C=C\C/C=C\C/C=C\C/C=C\CCCC(=O)OC[C@H](CO)OC(=O)CCC/C=C\C/C=C\C/C=C\C/C=C\CCCCC
- phosphate [hydrogenphosphate]: CHEBI:43474; formula HO4P, charge -2; SMILES O=P([O-])([O-])O
Reaction SMILES (left to right): CCCCC/C=C\C/C=C\C/C=C\C/C=C\CCCC(=O)OC[C@H](COP(=O)([O-])[O-])OC(=O)CCC/C=C\C/C=C\C/C=C\C/C=C\CCCCC.[H]O[H]>>CCCCC/C=C\C/C=C\C/C=C\C/C=C\CCCC(=O)OC[C@H](CO)OC(=O)CCC/C=C\C/C=C\C/C=C\C/C=C\CCCCC.O=P([O-])([O-])O
Status: approved, chemically balanced.

Enzymes curated in Swiss-Prot (2 proteins, 2 organisms):
- Homo sapiens (Human): LPIN1, Phosphatidate phosphatase LPIN1 (Q14693; physiological direction left-to-right; experimental; PMID:20231281)
- Mus musculus (Mouse): Lpin1, Phosphatidate phosphatase LPIN1 (Q91ZP3; physiological direction left-to-right; by similarity)

Literature: PMID:20231281

These participants make up RHEA:43248: 1,2-di-(5Z,8Z,11Z,14Z)-eicosatetraenoyl-sn-glycero-3-phosphate + H2O = 1,2-di-(5Z,8Z,11Z,14Z)-eicosatetraenoyl-sn-glycerol + phosphate
